Reaction: 1,2-Diacyl-sn-glycerol(18:1(9Z)/20:5(5Z,8Z,11Z,14Z,17Z)) + Phosphatidylcholine(22:6(4Z,7Z,10Z,13Z,16Z,19Z)/22:6(4Z,7Z,10Z,13Z,16Z,19Z)) = 1-22:6(4Z,7Z,10Z,13Z,16Z,19Z)-2-lysophosphatidylcholine + Triacylglycerol (18:1(9Z)/20:5(5Z,8Z,11Z,14Z,17Z)/22:6(4Z,7Z,10Z,13Z,16Z,19Z))
Not balanced or not checked.
Compounds:
- 1,2-Diacyl-sn-glycerol(18:1(9Z)/20:5(5Z,8Z,11Z,14Z,17Z)) (MNXM1091549; biggM:12dgr1819Z205n3)
- Phosphatidylcholine(22:6(4Z,7Z,10Z,13Z,16Z,19Z)/22:6(4Z,7Z,10Z,13Z,16Z,19Z)) (MNXM1093808; biggM:pc226n3)
- 1-22:6(4Z,7Z,10Z,13Z,16Z,19Z)-2-lysophosphatidylcholine (MNXM1091655; biggM:1agpc226)
- Triacylglycerol (18:1(9Z)/20:5(5Z,8Z,11Z,14Z,17Z)/22:6(4Z,7Z,10Z,13Z,16Z,19Z)) (MNXM1094219; biggM:tag1819Z205n3226n3)

The same reaction in each source database:
- BiGG: 1-22:6(4Z,7Z,10Z,13Z,16Z,19Z)-2-lysophosphatidylcholine + Triacylglycerol (18:1(9Z)/20:5(5Z,8Z,11Z,14Z,17Z)/22:6(4Z,7Z,10Z,13Z,16Z,19Z)) = 1,2-Diacyl-sn-glycerol(18:1(9Z)/20:5(5Z,8Z,11Z,14Z,17Z)) + Phosphatidylcholine(22:6(4Z,7Z,10Z,13Z,16Z,19Z)/22:6(4Z,7Z,10Z,13Z,16Z,19Z))

Names: Phospholipid: diacylglycerol acyltransferase (18:1(9Z)/20:5(5Z,8Z,11Z,14Z,17Z)/22:6(4Z,7Z,10Z,13Z,16Z,19Z))

Source identifiers: BiGG PLDAGAT_OLE_EPA_DHA_PC_7_c
MetaNetX MNXR161778
